Murein Recycling in Yersinia pestis CO92
Subsystem of iPC815, a genome-scale metabolic model of Yersinia pestis CO92. It holds 27 reactions and 16 genes.

- L-alanine-L-glutamate + H2O -> L-Alanine + L-Glutamate in the cytosol. L-alanyl-gamma-L-glutamate peptidase (EC 3.4.13.18), encoded by pepD [YPO3230]. Rhea 29336, 29337; MetaNetX MNXR101011.
- H2O + Two disacharide linked murein units, tripeptide crosslinked tetrapeptide (A2pm->D-ala) (middle of chain) -> Two linked disacharide tetrapeptide and tripeptide murein units (uncrosslinked, middle of chain) in the periplasm. Murein D,D-endopeptidase (murein3px4p) (periplasm), encoded by dacB [YPO3506] or mepA [YPO2752] or pbpG [YPO1176]. MetaNetX MNXR101435.
- Two linked disacharide tetrapeptide and tripeptide murein units (uncrosslinked, middle of chain) -> N-Acetyl-D-glucosamine(anhydrous)N-Acetylmuramyl-tripeptide + N-Acetyl-D-glucosamine(anhydrous)N-Acetylmuramyl-tetrapeptide in the periplasm. Murein lytic transglycosylase (murein4p3p) (periplasm), encoded by sltY [YPO0452] or mltA [YPO1025] or mltB [YPO2957] or YPO_RS13200 [YPO2438] or mltC [YPO0954]. MetaNetX MNXR143246.
- N-Acetyl-D-glucosamine(anhydrous)N-Acetylmuramyl-tripeptide + H2O -> L-alanine-D-glutamate-meso-2,6-diaminoheptanedioate + N-Acetyl-D-glucosamine(anhydrous)N-Acetylmuramic acid in the periplasm. N-Acetyl-D-glucosamine(anhydrous)N-Acetylmuramyl-tripeptide amidase (periplasm), encoded by amiC [YPO1023]. MetaNetX MNXR95543.
- L-alanine-D-glutamate-meso-2,6-diaminoheptanedioate [periplasm] + ATP [cytosol] + H2O [cytosol] -> L-alanine-D-glutamate-meso-2,6-diaminoheptanedioate [cytosol] + ADP [cytosol] + H+ [cytosol] + Phosphate [cytosol]. Tripeptide (LalaDgluMdap) transport via ABC system (periplasm), no gene assigned. MetaNetX MNXR94970.
- L-alanine-D-glutamate-meso-2,6-diaminoheptanedioate + ATP + UDP-N-acetylmuramate -> ADP + H+ + Phosphate + UDP-N-acetylmuramoyl-L-alanyl-D-gamma-glutamyl-meso-2,6-diaminopimelate in the cytosol. UDP-N-acetylmuramate:L-alanyl-gamma-D-glutamyl-meso-diaminopimelate ligase, encoded by mpl [YPO3519]. MetaNetX MNXR143440.
- N-Acetyl-D-glucosamine(anhydrous)N-Acetylmuramic acid [periplasm] + H+ [periplasm] -> N-Acetyl-D-glucosamine(anhydrous)N-Acetylmuramic acid [cytosol] + H+ [cytosol]. GlcNAc-anhMurNAc transport in via proton symport (periplasm), encoded by ampG [YPO3162]. MetaNetX MNXR95555.
- N-Acetyl-D-glucosamine(anhydrous)N-Acetylmuramic acid + H2O -> N-Acetyl-D-glucosamine + 1,6-anhydrous-N-Acetylmuramate in the cytosol. N-Acetyl-D-glucosamine(anhydrous)N-Acetylmuramyl beta -1,4-N-acetylglucosaminidase, encoded by nagZ [YPO1615]. MetaNetX MNXR95550.
- N-Acetyl-D-glucosamine + ATP -> N-Acetyl-D-glucosamine 6-phosphate + ADP + H+ in the cytosol. N-acetylglucosamine kinase (EC 2.7.1.59), encoded by nagK [YPO1629]. Rhea 17420, 17418; KEGG R01201; MetaNetX MNXR95249.
- 1,6-anhydrous-N-Acetylmuramate + ATP + H2O -> N-acetylmuramate 6-phosphate + ADP + H+ in the cytosol. 1,6-anhydrous-N-Acetylmuramate kinase, encoded by anmK [YPO2372]. MetaNetX MNXR95840.
- N-Acetyl-D-glucosamine(anhydrous)N-Acetylmuramyl-tripeptide [periplasm] + H+ [periplasm] -> N-Acetyl-D-glucosamine(anhydrous)N-Acetylmuramyl-tripeptide [cytosol] + H+ [cytosol]. GlcNAc-anhMurNAc tripeptide transport in via proton symport (periplasm), encoded by ampG [YPO3162]. MetaNetX MNXR95545.
- N-Acetyl-D-glucosamine(anhydrous)N-Acetylmuramyl-tripeptide + H2O -> L-alanine-D-glutamate-meso-2,6-diaminoheptanedioate + N-Acetyl-D-glucosamine(anhydrous)N-Acetylmuramic acid in the cytosol. N-Acetyl-D-glucosamine(anhydrous)N-Acetylmuramyl-tripeptide amidase, encoded by ampD [YPO3423]. MetaNetX MNXR95543.
- N-Acetyl-D-glucosamine(anhydrous)N-Acetylmuramyl-tripeptide + H2O -> N-Acetyl-D-glucosamine + 1,6-anhydrous-N-Acetylmuramyl-tripeptide in the cytosol. N-Acetyl-D-glucosamine(anhydrous)N-Acetylmuramyl-tripeptide beta -1,4-N-acetylglucosaminidase, encoded by nagZ [YPO1615]. MetaNetX MNXR95544.
- 1,6-anhydrous-N-Acetylmuramyl-tripeptide + H2O -> L-alanine-D-glutamate-meso-2,6-diaminoheptanedioate + 1,6-anhydrous-N-Acetylmuramate in the cytosol. Anhydrous-N-Acetylmuramyl-tripeptide amidase, encoded by ampD [YPO3423]. MetaNetX MNXR95792.
- N-Acetyl-D-glucosamine(anhydrous)N-Acetylmuramyl-tetrapeptide + H2O -> L-alanine-D-glutamate-meso-2,6-diaminoheptanedioate-D-alanine + N-Acetyl-D-glucosamine(anhydrous)N-Acetylmuramic acid in the periplasm. N-Acetyl-D-glucosamine(anhydrous)N-Acetylmuramyl-tetrapeptide amidase (periplasm), encoded by amiC [YPO1023]. MetaNetX MNXR95546.
- L-alanine-D-glutamate-meso-2,6-diaminoheptanedioate-D-alanine [periplasm] + ATP [cytosol] + H2O [cytosol] -> L-alanine-D-glutamate-meso-2,6-diaminoheptanedioate-D-alanine [cytosol] + ADP [cytosol] + H+ [cytosol] + Phosphate [cytosol]. Tetrapeptide (LalaDgluMdapDala) transport via ABC system (periplasm), no gene assigned. MetaNetX MNXR95050.
- L-alanine-D-glutamate-meso-2,6-diaminoheptanedioate-D-alanine + ATP + UDP-N-acetylmuramate -> ADP + H+ + Phosphate + UDP-N-acetylmuramoyl-L-alanyl-D-gamma-glutamyl-meso-2,6-diaminopimelate-D-alanine in the cytosol. UDP-N-acetylmuramate:L-alanyl-gamma-D-glutamyl-meso-diaminopimelate-D-alanine ligase, encoded by mpl [YPO3519]. MetaNetX MNXR143441.
- N-Acetyl-D-glucosamine(anhydrous)N-Acetylmuramyl-tetrapeptide [periplasm] + H+ [periplasm] -> N-Acetyl-D-glucosamine(anhydrous)N-Acetylmuramyl-tetrapeptide [cytosol] + H+ [cytosol]. GlcNAc-anhMurNAc tetrapeptide transport in via proton symport (periplasm), encoded by ampG [YPO3162]. MetaNetX MNXR95549.
- N-Acetyl-D-glucosamine(anhydrous)N-Acetylmuramyl-tetrapeptide + H2O -> L-alanine-D-glutamate-meso-2,6-diaminoheptanedioate-D-alanine + N-Acetyl-D-glucosamine(anhydrous)N-Acetylmuramic acid in the cytosol. N-Acetyl-D-glucosamine(anhydrous)N-Acetylmuramyl-tetrapeptide amidase, encoded by ampD [YPO3423]. MetaNetX MNXR95546.
- N-Acetyl-D-glucosamine(anhydrous)N-Acetylmuramyl-tetrapeptide + H2O -> N-Acetyl-D-glucosamine + 1,6-anhydrous-N-Acetylmuramyl-tetrapeptide in the cytosol. N-Acetyl-D-glucosamine(anhydrous)N-Acetylmuramyl-tetrapeptide beta -1,4-N-acetylglucosaminidase, encoded by nagZ [YPO1615]. MetaNetX MNXR95548.
- 1,6-anhydrous-N-Acetylmuramyl-tetrapeptide + H2O -> L-alanine-D-glutamate-meso-2,6-diaminoheptanedioate-D-alanine + 1,6-anhydrous-N-Acetylmuramate in the cytosol. Anhydrous-N-Acetylmuramyl-tetrapeptide amidase, encoded by ampD [YPO3423]. MetaNetX MNXR95793.
- H2O + Two disacharide linked murein units, pentapeptide crosslinked tetrapeptide (A2pm->D-ala) (middle of chain) -> Two linked disacharide pentapeptide and tetrapeptide murein units (uncrosslinked, middle of chain) in the periplasm. Murein D,D-endopeptidase (murein5px4p) (periplasm), encoded by dacB [YPO3506] or mepA [YPO2752] or pbpG [YPO1176]. MetaNetX MNXR101436.
- H2O + Three disacharide linked murein units (tetrapeptide crosslinked tetrapeptide (A2pm->D-ala) & tetrapeptide corsslinked tetrapeptide (A2pm->D-ala)) (middle of chain) -> Three disacharide linked murein units (tetrapeptide crosslinked tetrapeptide (A2pm->D-ala), one uncrosslinked tetrapaptide) (middle of chain) in the periplasm. Murein D,D-endopeptidase (murein4px4px4p) (periplasm), encoded by dacB [YPO3506] or mepA [YPO2752] or pbpG [YPO1176]. MetaNetX MNXR143211.
- Three disacharide linked murein units (tetrapeptide crosslinked tetrapeptide (A2pm->D-ala), one uncrosslinked tetrapaptide) (middle of chain) -> N-Acetyl-D-glucosamine(anhydrous)N-Acetylmuramyl-tetrapeptide + Two disacharide linked murein units, tetrapeptide corsslinked tetrapeptide (A2pm->D-ala) (middle of chain) in the periplasm. Murein lytic transglycosylase (murein4px4p4p) (periplasm), encoded by sltY [YPO0452] or mltA [YPO1025] or mltB [YPO2957] or YPO_RS13200 [YPO2438] or mltC [YPO0954]. MetaNetX MNXR143248.
- H2O + Two disacharide linked murein units, tetrapeptide corsslinked tetrapeptide (A2pm->D-ala) (middle of chain) -> Two linked disacharide tetrapeptide murein units (uncrosslinked, middle of chain) in the periplasm. Murein D,D-endopeptidase (murein4px4p) (periplasm), encoded by dacB [YPO3506] or mepA [YPO2752] or pbpG [YPO1176]. MetaNetX MNXR143210.
- Two linked disacharide tetrapeptide murein units (uncrosslinked, middle of chain) -> 2 N-Acetyl-D-glucosamine(anhydrous)N-Acetylmuramyl-tetrapeptide in the periplasm. Murein lytic transglycosylase (murein4p4p) (periplasm), encoded by sltY [YPO0452] or mltA [YPO1025] or mltB [YPO2957] or YPO_RS13200 [YPO2438] or mltC [YPO0954]. MetaNetX MNXR143245.
- Two linked disacharide tripeptide murein units (uncrosslinked, middle of chain) -> 2 N-Acetyl-D-glucosamine(anhydrous)N-Acetylmuramyl-tripeptide in the periplasm. Murein lytic transglycosylase (murein3p3p) (periplasm), encoded by sltY [YPO0452] or mltA [YPO1025] or mltB [YPO2957] or YPO_RS13200 [YPO2438] or mltC [YPO0954]. MetaNetX MNXR143247.